MNXR130605: 3alpha-hydroxysteroid dehydrogenase (Re-specific)

Reaction: NADH + 6-tert-Butyl-2,3-epoxy-5-cyclohexene-1,4-dione = 6-tert-Butyl-2,3-epoxy-4(S)-hydroxy-5-cyclohexene-1-one + NAD(+)
Not balanced or not checked.
Compounds:
- NADH (MNXM10; chebi:57945), C21H27N7O14P2, charge -2, SMILES NC(=O)C1=CN([C@@H]2O[C@H](COP(=O)([O-])OP(=O)([O-])OC[C@H]3O[C@@H](N4C=NC5=C4N=CN=C5N)[C@H](O)[C@@H]3O)[C@@H](O)[C@H]2O)C=CC1
- 6-tert-Butyl-2,3-epoxy-5-cyclohexene-1,4-dione (MNXM162809; sabiorkM:26684), C10H12O3, charge 0, SMILES CC(C)(C)C1=CC(=O)C2OC2C1=O
- 6-tert-Butyl-2,3-epoxy-4(S)-hydroxy-5-cyclohexene-1-one (MNXM164379; sabiorkM:26685)
- NAD(+) (MNXM8; chebi:57540), C21H26N7O14P2, charge -1, SMILES NC(=O)C1=CC=C[N+]([C@@H]2O[C@H](COP(=O)([O-])OP(=O)([O-])OC[C@H]3O[C@@H](N4C=NC5=C4N=CN=C5N)[C@H](O)[C@@H]3O)[C@@H](O)[C@H]2O)=C1
EC numbers: 1.1.1.213 (3alpha-hydroxysteroid dehydrogenase (Re-specific))

The same reaction in each source database:
- SABIO-RK 11571: NADH + H+ + 6-tert-Butyl-2,3-epoxy-5-cyclohexene-1,4-dione = NAD+ + 6-tert-Butyl-2,3-epoxy-4(S)-hydroxy-5-cyclohexene-1-one
